hsa-miR-1827
Mus musculus, miRTarBase

Content: experimentally tested microRNA to target interactions; genes are those of the organism named

Weak evidence from HITS-CLIP聽, PMID 24038734 (2):
- Cd99 (CD99 antigen)
- Fut1 (fucosyltransferase 1)
